# AKAP5
Organism: Homo sapiens

Complexes listed under this subunit:
- BKCA-beta2AR-AKAP79 signaling complex: ADRB2, AKAP5, KCNMA1 [CORUM, Compleat; PMID 15141163]